Pathway figure: Possible mechanisms of opioid receptor mediated influence of morphine on tumor growth
Paper: The role of morphine in regulation of cancer cell growth. Katarzyna Gach, et al. Naunyn Schmiedebergs Arch Pharmacol. 2011 Sep;384(3):221-230. PMC3158334, F1
Automatic matches of the figure's words to Homo sapiens gene names (unchecked): EGF, SRC, BAD, RHOA, CCND1, MOS

Caption: Possible mechanisms of opioid receptor mediated influence of morphine on tumor growth. Morphine binds to the μ-opioid receptor and a stimulates MAPK/Erk pathway, which results in the cell cycle progression; b activates PI3K/Akt pathway mediating anti-apoptotic effects; c up-regulates uPA expression and secretion promoting metastasis; d transactivates VEGF receptors and induces angiogenesis; e suppresses the function of T lymphocytes, leading to immunosuppression
